Caption: Examples of factors that promote changes in sleep/wake state and seizure types associated with each sleep/wake state. Mammals have two main cycles: the 24 h sleep/wake cycle and multiple 90 min slow wave sleep (SWS, i.e., NREM)/REM sleep cycles that typically occur within a 6 to 8 h period of sleep/inactivity. The sleep/wake state of an individual is influenced by various levels of endogenous clock products (that oscillate in a circadian rhythm) as well as external stimuli (zeitgebers) and allostatic factors (relate to the regulation and maintenance of sleep homeostasis) that act on the suprachiasmatic nucleus (SCN). Daylight is an example of a zeitgeber. It acts on melanopsin-containing retinal ganglion cells that transmit signals indicating the levels of environmental light (and thus the likely time of day) through the retinohypothalamic pathway to neurons of the SCN (). Diminishing daylight reduces the inhibitory signaling of SCN projections to the pineal gland, enabling melatonin secretion. The SCN also regulates sustained sleep/wake states, as lesions of the SCN in rodents disrupt circadian rhythms and lead to random short bursts of sleep and wakefulness (). Influences on flux in the direction of SWS: Arrow 1: adenosine accumulating from daytime glycogen use, increased release of melatonin in the evening and beyond; Arrow 2: adenosine activating ventrolateral preoptic area (VLPO) “sleep” neurons (foot on SWS gas pedal) (–), decreased activity of orexinergic neurons, and allostatic factors (e.g., leptin release after large dinner) promoting VLPO firing. Influences on flux in the direction of REM sleep: Arrow 3: glutamate activating the “REM-ON” neurons of the sublaterodorsal nucleus (SLD, foot on REM gas pedal) (); Arrow 4: decreased excitatory input to REM-OFF neurons of the ventrolateral periaqueductal gray matter (vlPAG, foot off REM brakes); Arrow 5: orexinergic dysfunction (e.g., narcolepsy). Influences on flux in the direction of wakefulness: Arrow 6: adenosine levels diminishing from glycogen regeneration, decreasing melatonin secretion; Arrow 7: VLPO receiving inhibitory input from “wakefulness neurons” including orexinergic neurons in the lateral hypothalamus, noradrenergic (NE) neurons in the locus coeruleus, serotonergic (5HT) neurons in the raphe nuclei, histaminergic neurons of the tuberomammillary nucleus, and cholinergic neurons of the pons, basal forebrain, and medial septum (foot off wake brake), and a lack of excitatory adenosine (foot off SWS gas pedal); arrow 8: diminished firing of NE and 5HT at vlPAG (foot off wake brake); arrow 9: REM-OFF activated by orexinergic, 5HT, and NE neuronal firing (foot on wake gas).
Paper: The Molecular Genetic Interaction Between Circadian Rhythms and Susceptibility to Seizures and Epilepsy. Christopher J. Re, et al. Front Neurol. 2020;11:520. PMC7344275, F1
Pathway figure: Examples of factors that promote changes in sleep/wake state and seizure types associated with each sleep/wake state
